geranyl-diphosphate:isopentenyl-diphosphate transtransferase (adding 7 isopentenyl units)
KEGG reaction R09250

## Equation
Geranyl diphosphate + 7 Isopentenyl diphosphate <=> all-trans-Nonaprenyl diphosphate + 7 Diphosphate

## Compounds
  Diphosphate (C00013, H4P2O7)
  Isopentenyl diphosphate (C00129, C5H12O7P2)
  Geranyl diphosphate (C00341, C10H20O7P2)
  all-trans-Nonaprenyl diphosphate (C04145, C45H76O7P2)

## Pathways
  Terpenoid backbone biosynthesis (map00900)
  Biosynthesis of secondary metabolites (map01110)

## Enzymes
  all-trans-nonaprenyl diphosphate synthase [geranyl-diphosphate specific] (EC 2.5.1.84)

## Orthologs
  all-trans-nonaprenyl-diphosphate synthase (SPS, sds, K05356): Arabidopsis SPS2, SPS1

## Comment
  Reaction class
  RC00279  C00129_C04145

## Cross-references
  RHEA: 27566
